MNXR179030: TRANS-RXNAVI-27596.ce.brachyexp.KDO2-LIPID-A_KDO2-LIPID-A

Reaction: PMF [side 1] + alpha-Kdo-(2->4)-alpha-Kdo-(2->6)-lipid A (E. coli) [side 2] = PMF [side 2] + alpha-Kdo-(2->4)-alpha-Kdo-(2->6)-lipid A (E. coli) [side 1]
Mass and charge balanced. Transport between compartments.
Compounds:
- PMF (MNXM01; mnx:PMF), H, charge 1, SMILES [H+]
- alpha-Kdo-(2->4)-alpha-Kdo-(2->6)-lipid A (E. coli) (MNXM730505; chebi:58540), C110H196N2O39P2, charge -6, SMILES CCCCCCCCCCCCCC(=O)O[C@H](CCCCCCCCCCC)CC(=O)O[C@@H]1[C@@H](NC(=O)C[C@@H](CCCCCCCCCCC)OC(=O)CCCCCCCCCCC)[C@H](OC[C@H]2O[C@H](OP(=O)([O-])[O-])[C@H](NC(=O)C[C@H](O)CCCCCCCCCCC)[C@@H](OC(=O)C[C@H](O)CCCCCCCCCCC)[C@@H]2O)O[C@H](CO[C@]2(C(=O)[O-])C[C@@H](O[C@]3(C(=O)[O-])C[C@@H](O)[C@@H](O)[C@@H]([C@H](O)CO)O3)[C@@H](O)[C@@H]([C@H](O)CO)O2)[C@H]1OP(=O)([O-])[O-]

The same reaction in each source database:
- ModelSEED rxn29845 (TRANS-RXNAVI-27596.ce.brachyexp.KDO2-LIPID-A_KDO2-LIPID-A): H+ [inside] + kdo2-lipid a [outside] = H+ [outside] + kdo2-lipid a [inside]
